MNXR167961: reaction in the MetaNetX namespace

Reaction: 1-hexadecanoyl-sn-glycero-3-phosphocholine + H(+) + pentanoate = 1-hexadecanoyl-2-pentanoyl-sn-glycero-3-phosphocholine + H2O
Mass and charge balanced.
Compounds:
- 1-hexadecanoyl-sn-glycero-3-phosphocholine (MNXM1107742; chebi:72998), C24H50NO7P, charge 0, SMILES CCCCCCCCCCCCCCCC(=O)OC[C@@H](O)COP(=O)([O-])OCC[N+](C)(C)C
- H(+) (MNXM1; mnx:PROTON), H, charge 1, SMILES [H+]
- pentanoate (MNXM3382; chebi:31011), C5H9O2, charge -1, SMILES CCCCC(=O)[O-]
- 1-hexadecanoyl-2-pentanoyl-sn-glycero-3-phosphocholine (MNXM69355; chebi:77833), C29H58NO8P, charge 0, SMILES CCCCCCCCCCCCCCCC(=O)OC[C@H](COP(=O)([O-])OCC[N+](C)(C)C)OC(=O)CCCC
- H2O (WATER; mnx:WATER), H2O, charge 0, SMILES [H]O[H]

The same reaction in each source database:
- Rhea 41199: 1-hexadecanoyl-2-pentanoyl-sn-glycero-3-phosphocholine + H2O = pentanoate + 1-hexadecanoyl-sn-glycero-3-phosphocholine + H(+)
